EC 3.4.21.4: trypsin (BRENDA) (part 12 of 19)
Reaction: preferential cleavage: Arg-/-, Lys-/-

kcat (continued):
- 14.7 s-1 for tert-butyloxycarbonyl-Phe-Ser-Arg-7-amido-4-methylcoumarin (pH 8.0, 30°C); Bos taurus [Erba 2000]
- 14.85 s-1 for benzyloxycarbonyl-L-leucyl-L-arginyl-L-arginine-4-methylcoumaryl-7-amide (pH 8.0, 37°C, trypsin B); Lateolabrax japonicus [Cai 2011]
- 140 s-1 for o-aminobenzoyl-AGNRGAGQ-(2,4-dinitrophenyl-ethylene diamine) (at 30°C in 100 mM Tris-HCl buffer pH 8.5); Diatraea saccharalis [Lopes 2006]
- 144 s-1 for succinyl-Ala-Ala-Pro-Arg-p-nitroanilide (wild-type enzyme, pH 9); Rattus norvegicus [Chobert 1998]
- 145 s-1 for succinyl-Ala-Ala-Pro-Arg-p-nitroanilide (wild-type enzyme, pH 10); Rattus norvegicus [Chobert 1998]
- 148 s-1 for benzyloxycarbonyl-Phe-Ser-Arg-7-amido-4-methylcoumarin (pH 8.0, 37°C); Channa argus [Zhou 2012]
- 154 s-1 for Tos-L-Arg-OMe (isozyme ST-3, at 15°C); Oncorhynchus keta [Toyota 2007]
- 158 s-1 for N-carbobenzyloxy-Gly-Pro-Arg-p-nitroanilide (wild type enzyme, in 50 mM Tricine, 10 mM CaCl2, pH 8.0 at 20°C); Homo sapiens [Toth 2007]
- 159 s-1 for Tos-L-Arg-OMe (isozyme ST-3, at 25°C); Oncorhynchus keta [Toyota 2007]
- 16.5 s-1 for Nalpha-benzoyl-L-arginine ethyl ester (pH 8.0, 37°C); Bos taurus [Gardner 2013]
- 16.63 s-1 for Abz-RNFK-EDDnp (pH 8.0, 25°C); Colossoma macropomum [Marcuschi 2010]
- 16.63 s-1 for Abz-RSFK-EDDnp (pH 8.0, 25°C); Colossoma macropomum [Marcuschi 2010]
- 162 s-1 for N-carbobenzyloxy-Gly-Pro-Arg-p-nitroanilide (mutant enzyme R193F, in 50 mM Tricine, 10 mM CaCl2, pH 8.0 at 20°C); Homo sapiens [Toth 2007]
- 163 s-1 for succinyl-Ala-Ala-Pro-Arg-p-nitroanilide (wild-type enzyme, pH 8); Rattus norvegicus [Chobert 1998]
- 16300 s-1 for 2-aminobenzoyl-ANGRGAGQ-(2,4-dinitrophenyl-ethylene diamine) (pH 8.5, 30°C); Periplaneta americana [Marana 2002]
- 16500 s-1 for 2-aminobenzoyl-ATGRGAGQ-(2,4-dinitrophenyl-ethylene diamine) (pH 8.5, 30°C); Periplaneta americana [Marana 2002]
- 167000 s-1 for 2-aminobenzoyl-AGGRYAGQ-(2,4-dinitrophenyl-ethylene diamine) (pH 8.5, 30°C); Periplaneta americana [Marana 2002]
- 17 s-1 for o-aminobenzoyl-AGMRGAGQ-(2,4-dinitrophenyl-ethylene diamine) (at 30°C in 100 mM Tris-HCl buffer pH 8.5); Diatraea saccharalis [Lopes 2006]
- 17.3 s-1 for Abz-ERFK-EDDnp (pH 8.0, 25°C); Colossoma macropomum [Marcuschi 2010]
- 172.8 s-1 for benzyloxycarbonyl-Gly-Pro-Arg-p-nitroanilide (at 25°C); Gadus morhua [Asgeirsson 2006]
- 18.3 s-1 for Abz-RTFK-EDDnp (pH 8.0, 25°C); Colossoma macropomum [Marcuschi 2010]
- 18.3 s-1 for N-benzyloxycarbonyl-Gly-Pro-Arg 4-nitroanilide (pH 6.0, 25°C); Gadus morhua [Stefansson 2010]
- 183000 s-1 for 2-aminobenzoyl-AGGRHAGQ-(2,4-dinitrophenyl-ethylene diamine) (pH 8.5, 30°C); Periplaneta americana [Marana 2002]
- 189 s-1 for Tos-L-Arg-OMe (isozyme ST-3, at 35°C); Oncorhynchus keta [Toyota 2007]
- 19 s-1 for acetyl-Ala-Val-(L-alpha-aminobutyryl)-Pro-Lys-4-nitroanilide; Bos taurus [Lesner 2001]
- 19 s-1 for o-aminobenzoyl-AGLRGAGQ-(2,4-dinitrophenyl-ethylene diamine) (at 30°C in 100 mM Tris-HCl buffer pH 8.5); Diatraea saccharalis [Lopes 2006]
- 2 s-1 for benzoyl-L-arginine-p-nitroanilide (isozyme ST-3, at 25°C); Oncorhynchus keta [Toyota 2007]
- 2.1 s-1 for o-aminobenzoyl-AKGRGAGQ-(2,4-dinitrophenyl-ethylene diamine) (at 30°C in 100 mM Tris-HCl buffer pH 8.5); Diatraea saccharalis [Lopes 2006]
- 2.12 s-1 for Nalpha-benzoyl-L-Arg-4-nitroanilide (pH 8.0, 25°C); Sardinops caeruleus [Castillo-Yanez 2005]
- 2.24 s-1 for Nalpha-benzoyl-DL-arginine-4-nitroanilide (isozyme trypsin A, pH 9.0, 25°C); Sardinella aurita [Ben Khaled 2011]
- 2.32 s-1 for N-benzoyl-DL-arginine 4-nitroanilide (pH 8.0, 25°C); Sepia officinalis [Balti 2009]
- 2.33 s-1 for Abz-RDFK-EDDnp (pH 8.0, 25°C); Colossoma macropomum [Marcuschi 2010]
- 2.43 s-1 for benzoyl-L-arginine-p-nitroanilide (at 35°C); Bos taurus [Toyota 2007]
- 2.46 s-1 for N-alpha-benzoyl-L-Arg-p-nitroanilide (recombinant enzyme, in 100 mM Tris-HCl, pH 8.0 at 25°C); Sus scrofa [Kiser 2009]
- 2.62 s-1 for N-benzoyl-DL-arginine 4-nitroanilide (pH 8.5, 25°C); Mustelus mustelus [Bougatef 2010]
- 2.7 s-1 for o-aminobenzoyl-AGGRGAGQ-(2,4-dinitrophenyl-ethylene diamine) (at 30°C in 100 mM Tris-HCl buffer pH 8.5); Musca domestica [Lopes 2006]
- 2.7 s-1 for tosyl-Gly-Pro-Arg-7-amido-4-methylcoumarin (pH 7.6, recombinant enzyme); Streptomyces griseus [Page 2003]
- 2.72 s-1 for benzoyl-L-arginine-p-nitroanilide (isozyme ST-2, at 15°C); Oncorhynchus keta [Toyota 2007]
- 2.74 s-1 for benzoyl-L-arginine-p-nitroanilide (isozyme ST-1, at 15°C); Oncorhynchus keta [Toyota 2007]
- 2.76 s-1 for Nalpha-benzoyl-DL-arginine 4-nitroanilide (pH 10.5, 25°C); Balistes capriscus [Jellouli 2009]
- 2.94 s-1 for benzoyl-Arg 4-nitroanilide (pH 8.0, 25°C, isoenzyme aT-I); Engraulis japonicus [Ahsan 2001]
- 20-50 s-1 for Z-Gly-Pro-Arg-p-nitroanilide (wild type enzyme, in 20 mM Tricine,10 mM CaCl2, at pH 8.0 and 20°C); Homo sapiens [Gombos 2008]
- 200 s-1 for Nalpha-p-tosyl-L-Arg methyl ester (pH 8.0, 30°C); Thunnus tonggol [Klomklao 2006a]
- 200 s-1 for Tos-L-Arg-OMe (isozyme ST-2, at 35°C); Oncorhynchus keta [Toyota 2007]
- 20000 s-1 for 2-aminobenzoyl-AIGRGAGQ-(2,4-dinitrophenyl-ethylene diamine) (pH 8.5, 30°C); Periplaneta americana [Marana 2002]
- 200000 s-1 for 2-aminobenzoyl-AGGRGAGQ-(2,4-dinitrophenyl-ethylene diamine) (pH 8.5, 30°C); Periplaneta americana [Marana 2002]
- 200000 s-1 for 2-aminobenzoyl-AGGRMAGQ-(2,4-dinitrophenyl-ethylene diamine) (pH 8.5, 30°C); Periplaneta americana [Marana 2002]
- 200000 s-1 for 2-aminobenzoyl-AGGRTAGQ-(2,4-dinitrophenyl-ethylene diamine) (pH 8.5, 30°C); Periplaneta americana [Marana 2002]
- 21.07 s-1 for Abz-HRFK-EDDnp (pH 8.0, 25°C); Colossoma macropomum [Marcuschi 2010]
- 210 s-1 for Nalpha-4-tosyl-L-arginine methyl ester (pH 8.5, 45°C); Albatrossia pectoralis [Klomklao 2009]
- 21700 s-1 for 2-aminobenzoyl-AVGRGAGQ-(2,4-dinitrophenyl-ethylene diamine) (pH 8.5, 30°C); Periplaneta americana [Marana 2002]
- 217000 s-1 for 2-aminobenzoyl-AGGRFAGQ-(2,4-dinitrophenyl-ethylene diamine) (pH 8.5, 30°C); Periplaneta americana [Marana 2002]
- 23 s-1 for acetyl-Ala-Val-(L-alpha-aminobutyryl)-Pro-Arg-4-nitroanilide; Bos taurus [Lesner 2001]
- 23 s-1 for benzyloxycarbonyl-Lys p-nitrophenyl ester (gamma-trypsin); Bos taurus [Foucault 1974]
- 23.5 s-1 for N-benzoyl-L-isoleucyl-L-glutamyl-glycyl-L-arginine-4-nitroanilide (isozyme trypsin-1, in 50 mM Tris, pH 8.0, 100 mM NaCl, 6 mM CaCl2); Homo sapiens [Koistinen 2009]
- 23.8 s-1 for benzoyl-DL-Arg-4-nitroanilide (pH 8.0, 50°C); Oreochromis niloticus [Unajak 2012]
- 230000 s-1 for 2-aminobenzoyl-AGGRKAGQ-(2,4-dinitrophenyl-ethylene diamine) (pH 8.5, 30°C); Periplaneta americana [Marana 2002]
- 230000 s-1 for 2-aminobenzoyl-AGGRQAGQ-(2,4-dinitrophenyl-ethylene diamine) (pH 8.5, 30°C); Periplaneta americana [Marana 2002]
- 234 s-1 for Tos-L-Arg-OMe (isozyme ST-2, at 25°C); Oncorhynchus keta [Toyota 2007]
- 24.9 s-1 for MeOSuc-Ala-Arg 4-nitroanilide (pH 8.0, 25°C); Gadus morhua [Stefansson 2010]
- 240000 s-1 for 2-aminobenzoyl-AGGRAAGQ-(2,4-dinitrophenyl-ethylene diamine) (pH 8.5, 30°C); Periplaneta americana [Marana 2002]
- 25.75 s-1 for benzyloxycarbonyl-L-valyl-L-prolyl-L-arginine-4-methylcoumaryl-7-amide (pH 8.0, 37°C, trypsin B); Lateolabrax japonicus [Cai 2011]
- 26 s-1 for o-aminobenzoyl-AGFRGAGQ-(2,4-dinitrophenyl-ethylene diamine) (at 30°C in 100 mM Tris-HCl buffer pH 8.5); Diatraea saccharalis [Lopes 2006]
- 26 s-1 for o-aminobenzoyl-AGVRGAGQ-(2,4-dinitrophenyl-ethylene diamine) (at 30°C in 100 mM Tris-HCl buffer pH 8.5); Diatraea saccharalis [Lopes 2006]
- 26.6 s-1 for benzoyl-Arg ethyl ester (alpha-trypsin); Bos taurus [Foucault 1974]
- 26.61 s-1 for Abz-RRFK-EDDnp (pH 8.0, 25°C); Colossoma macropomum [Marcuschi 2010]
- 26700 s-1 for 2-aminobenzoyl-AHGRGAGQ-(2,4-dinitrophenyl-ethylene diamine) (pH 8.5, 30°C); Periplaneta americana [Marana 2002]
- 27.4 s-1 for L-Phe-L-Val-L-Pro-N-(3-carbamoyl-4-nitrophenyl)-L-Arg-amide; Bos taurus [Zablotna 2004]
- 27.72 s-1 for Abz-YRFK-EDDnp (pH 8.0, 25°C); Colossoma macropomum [Marcuschi 2010]
- 279.5 s-1 for benzyloxycarbonylglycyl-L-prolyl-L-arginine-4-methylcoumaryl-7-amide (wild-type enzyme, pH 8.0, 37°C); Streptomyces omiyaensis [Uesugi 2011]
- 28 s-1 for tosyl-Gly-Pro-Arg-4-nitroanilide (pH 8.3); salmon [Leiros 2004]
- 29.2 s-1 for Z-Gly-Pro-Arg-p-nitroanilide (mutant enzyme R193G/G184A, in 20 mM Tricine,10 mM CaCl2, at pH 8.0 and 20°C); Homo sapiens [Gombos 2008]
- 3 s-1 for factor Xa (mutant Y172S/Y217E/P222K/Y224K/P225Y, pH 8.0, 25°C); Streptomyces griseus [Page 2006]
- 3-6 s-1 for benzoyl-L-arginine-p-nitroanilide (isozyme ST-1, at 15°C); Oncorhynchus keta [Toyota 2007]
- 3.13 s-1 for benzoyl-L-arginine-p-nitroanilide (isozyme ST-1, at 25°C); Oncorhynchus keta [Toyota 2007]
- 3.2 s-1 for acetyl-Ala-Val-(L-alpha-aminobutyryl)-Pro-N-omega-hydroxy-L-arginine-4-nitroanilide; Bos taurus [Lesner 2001]
- 3.2 s-1 for benzyloxycarbonyl-L-valyl-L-leucyl-L-lysine-4-methylcoumaryl-7-amide (pH 8.0, 37°C, trypsin A); Lateolabrax japonicus [Cai 2011]
- 3.2 s-1 for L-Phe-L-Val-L-Ile-(3-carbamoyl-4-nitrophenyl)-L-Arg-amide; Bos taurus [Zablotna 2004]
- 3.2 s-1 for tosyl-Gly-Pro-Lys-7-amido-4-methylcoumarin (pH 7.6, mutant enzyme T190A); Streptomyces griseus [Page 2003]
- 3.44 s-1 for benzoyl-Arg-p-nitroanilide (at 25°C); Gadus morhua [Asgeirsson 2006]
- 3.7 s-1 for benzoyl-Arg 4-nitroanilide (pH 8.0, 25°C, isoenzyme aT-II); Engraulis japonicus [Ahsan 2001]
- 3.8 s-1 for N-benzoyl-DL-arginine-4-nitroanilide; Streptomyces griseus [Stosova 2008]
- 3.86 s-1 for benzoyl-L-arginine-p-nitroanilide (isozyme ST-3, at 35°C); Oncorhynchus keta [Toyota 2007]
- 3.86 s-1 for Z-Gly-Pro-Arg-p-nitroanilide (mutant enzyme R193G/G142A, in 20 mM Tricine,10 mM CaCl2, at pH 8.0 and 20°C); Homo sapiens [Gombos 2008]
- 30 s-1 for o-aminobenzoyl-AGQRGAGQ-(2,4-dinitrophenyl-ethylene diamine) (at 30°C in 100 mM Tris-HCl buffer pH 8.5); Diatraea saccharalis [Lopes 2006]
- 30.4 s-1 for tosyl-Gly-Pro-Arg-4-nitroanilide (pH 8.3); salmon [Leiros 2004]
- 30.5 s-1 for MeOSuc-Ala-Ala-Ala-Arg 4-nitroanilide (pH 8.0, 25°C); Gadus morhua [Stefansson 2010]
- 30.61 s-1 for Abz-NRFK-EDDnp (pH 8.0, 25°C); Colossoma macropomum [Marcuschi 2010]
- 30000 s-1 for 2-aminobenzoyl-AFGRGAGQ-(2,4-dinitrophenyl-ethylene diamine) (pH 8.5, 30°C); Periplaneta americana [Marana 2002]
- 300000 s-1 for 2-aminobenzoyl-AGGRNAGQ-(2,4-dinitrophenyl-ethylene diamine) (pH 8.5, 30°C); Periplaneta americana [Marana 2002]
- 31.94 s-1 for Abz-GRFK-EDDnp (pH 8.0, 25°C); Colossoma macropomum [Marcuschi 2010]
- 31700 s-1 for 2-aminobenzoyl-ASGRGAGQ-(2,4-dinitrophenyl-ethylene diamine) (pH 8.5, 30°C); Periplaneta americana [Marana 2002]
- 31700 s-1 for 2-aminobenzoyl-AYGRGAGQ-(2,4-dinitrophenyl-ethylene diamine) (pH 8.5, 30°C); Periplaneta americana [Marana 2002]
- 32.7 s-1 for N-benzoyl-L-isoleucyl-L-glutamyl-glycyl-L-arginine-4-nitroanilide (isozyme trypsin-2, in 50 mM Tris, pH 8.0, 100 mM NaCl, 6 mM CaCl2); Homo sapiens [Koistinen 2009]
- 33 s-1 for benzyloxycarbonylglycyl-L-prolyl-L-arginine-4-methylcoumaryl-7-amide (wild-type enzyme, pH 8.0, 37°C); Streptomyces griseus [Uesugi 2011]
- 33.6 s-1 for MeOSuc-Ala-Ala-Arg 4-nitroanilide (pH 8.0, 25°C); Gadus morhua [Stefansson 2010]
- 33000 s-1 for 2-aminobenzoyl-AAGRGAGQ-(2,4-dinitrophenyl-ethylene diamine) (pH 8.5, 30°C); Periplaneta americana [Marana 2002]
- 33000 s-1 for 2-aminobenzoyl-ALGRGAGQ-(2,4-dinitrophenyl-ethylene diamine) (pH 8.5, 30°C); Periplaneta americana [Marana 2002]
- 330000 s-1 for 2-aminobenzoyl-AGERGAGQ-(2,4-dinitrophenyl-ethylene diamine) (pH 8.5, 30°C); Periplaneta americana [Marana 2002]
- 38.33 s-1 for tosyl-Gly-Pro-Arg-7-amido-4-methylcoumarin (pH 7.6, mutant enzyme T190V); Streptomyces griseus [Page 2003]
- 3800 s-1 for 2-aminobenzoyl-ADGRGAGQ-(2,4-dinitrophenyl-ethylene diamine) (pH 8.5, 30°C); Periplaneta americana [Marana 2002]
- 4 s-1 for L-Phe-L-Val-L-Pro-N-(3-carbamoyl-4-nitrophenyl)-L-Lys-amide; Bos taurus [Zablotna 2004]
- 4.06 s-1 for benzoyl-L-arginine-p-nitroanilide (isozyme ST-1, at 25°C); Oncorhynchus keta [Toyota 2007]
- 4.15 s-1 for GERGFFYTPKTRR (pH 8.0, 37°C); Bos taurus [Gardner 2013]
- 4.4 s-1 for L-Phe-L-Val-L-Ile-N-(3-carbamoyl-4-nitrophenyl)-L-Arg-amide; Bos taurus [Zablotna 2004]
- 4.59 s-1 for Abz-RVFK-EDDnp (pH 8.0, 25°C); Colossoma macropomum [Marcuschi 2010]
- 4.65 s-1 for benzyloxycarbonyl-L-leucyl-L-arginyl-L-arginine-4-methylcoumaryl-7-amide (pH 8.0, 37°C, trypsin A); Lateolabrax japonicus [Cai 2011]
- 4.71 s-1 for N-benzoyl-DL-arginine 4-nitroanilide (pH 8.5, 60°C); Lutjanus vitta [Khantaphant 2010]
- 40 s-1 for succinyl-Ala-Ala-Pro-Lys-p-nitroanilide (wild-type enzyme, pH 7); Rattus norvegicus [Chobert 1998]
- 400000 s-1 for 2-aminobenzoyl-AGGRSAGQ-(2,4-dinitrophenyl-ethylene diamine) (pH 8.5, 30°C); Periplaneta americana [Marana 2002]
- 400000 s-1 for 2-aminobenzoyl-AGNRGAGQ-(2,4-dinitrophenyl-ethylene diamine) (pH 8.5, 30°C); Periplaneta americana [Marana 2002]
- 41 s-1 for o-aminobenzoyl-AGKRGAGQ-(2,4-dinitrophenyl-ethylene diamine) (at 30°C in 100 mM Tris-HCl buffer pH 8.5); Diatraea saccharalis [Lopes 2006]
- 41.14 s-1 for benzyloxycarbonyl-L-glutaminyl-L-arginyl-L-arginine-4-methylcoumaryl-7-amide (pH 8.0, 37°C, trypsin B); Lateolabrax japonicus [Cai 2011]
- 41.3 s-1 for Tos-L-Arg-OMe (isozyme ST-1, at 5°C); Oncorhynchus keta [Toyota 2007]
- 41000 s-1 for 2-aminobenzoyl-AKGRGAGQ-(2,4-dinitrophenyl-ethylene diamine) (pH 8.5, 30°C); Periplaneta americana [Marana 2002]
- 41000 s-1 for 2-aminobenzoyl-AMGRGAGQ-(2,4-dinitrophenyl-ethylene diamine) (pH 8.5, 30°C); Periplaneta americana [Marana 2002]
- 410000 s-1 for 2-aminobenzoyl-AGTRGAGQ-(2,4-dinitrophenyl-ethylene diamine) (pH 8.5, 30°C); Periplaneta americana [Marana 2002]
- 42.9 s-1 for benzoyl-Arg ethyl ester (pH 8.0, 25°C, isoenzyme aT-I); Engraulis japonicus [Ahsan 2001]
- 42.99 s-1 for benzyloxycarbonyl-L-glutaminyl-L-arginyl-L-arginine-4-methylcoumaryl-7-amide (pH 8.0, 37°C, trypsin A); Lateolabrax japonicus [Cai 2011]
- 44.5 s-1 for benzyloxycarbonyl-Gly-Pro-Arg-4-methylcoumarin 7-amide (mutant enzyme N143H); Rattus norvegicus [Willett 1995]
- 46.2 s-1 for Tos-L-Arg-OMe (at 5°C); Bos taurus [Toyota 2007]
- 46.57 s-1 for Abz-VRFK-EDDnp (pH 8.0, 25°C); Colossoma macropomum [Marcuschi 2010]
- 48.9 s-1 for N-benzyloxycarbonyl-Gly-Pro-Arg 4-nitroanilide (pH 9.0, 25°C); Gadus morhua [Stefansson 2010]
- 49.3 s-1 for benzyloxycarbonyl-Gly-Pro-Arg-4-methylcoumarin 7-amide (mutant enzyme E151Q); Rattus norvegicus [Willett 1995]
- 5.1 s-1 for acetyl-Ala-Val-(L-alpha-aminobutyryl)-Pro-Phe(p-NH2)-4-nitroanilide; Bos taurus [Lesner 2001]
- 5.42 s-1 for benzyloxycarbonyl-L-leucyl-L-lysyl-L-arginine-4-methylcoumaryl-7-amide (pH 8.0, 37°C, trypsin A); Lateolabrax japonicus [Cai 2011]
- 5.51 s-1 for benzyloxycarbonyl-L-valyl-L-prolyl-L-arginine-4-methylcoumaryl-7-amide (pH 8.0, 37°C, trypsin A); Lateolabrax japonicus [Cai 2011]
- 5.54 s-1 for benzoyl-L-arginine-p-nitroanilide (isozyme ST-2, at 25°C); Oncorhynchus keta [Toyota 2007]
- 5.73 s-1 for N-alpha-benzoyl-L-Arg-p-nitroanilide (recombinant enzyme, in 100 mM Tris-HCl, pH 8.0 at 25°C); Saccharopolyspora erythraea [Kiser 2009]
- 5.76 s-1 for Nalpha-benzoyl-DL-arginine-4-nitroanilide (isozyme trypsin C, pH 9.0, 25°C); Sardinella aurita [Ben Khaled 2011]
- 5.9 s-1 for o-aminobenzoyl-AGDRGAGQ-(2,4-dinitrophenyl-ethylene diamine) (at 30°C in 100 mM Tris-HCl buffer pH 8.5); Diatraea saccharalis [Lopes 2006]
- 50000 s-1 for 2-aminobenzoyl-AQGRGAGQ-(2,4-dinitrophenyl-ethylene diamine) (pH 8.5, 30°C); Periplaneta americana [Marana 2002]
- 51.3 s-1 for benzyloxycarbonylglycyl-L-prolyl-L-arginine-4-methylcoumaryl-7-amide (mutant L71Y, pH 8.0, 37°C); Streptomyces griseus [Uesugi 2011]
- 51.5 s-1 for Z-Gly-Pro-Arg-p-nitroanilide (mutant enzyme R193G/G19A, in 20 mM Tricine,10 mM CaCl2, at pH 8.0 and 20°C); Homo sapiens [Gombos 2008]
- 52 s-1 for o-aminobenzoyl-AGARGAGQ-(2,4-dinitrophenyl-ethylene diamine) (at 30°C in 100 mM Tris-HCl buffer pH 8.5); Diatraea saccharalis [Lopes 2006]
- 53.1 s-1 for N-benzyloxycarbonyl-Gly-Pro-Arg 4-nitroanilide (pH 8.0, 25°C); Gadus morhua [Stefansson 2010]
- 53.23 s-1 for Abz-KRFK-EDDnp (pH 8.0, 25°C); Colossoma macropomum [Marcuschi 2010]
- 53.23 s-1 for Abz-LRFK-EDDnp (pH 8.0, 25°C); Colossoma macropomum [Marcuschi 2010]
- 54.1 s-1 for Z-Gly-Pro-Arg-p-nitroanilide (mutant enzyme R193G, in 20 mM Tricine,10 mM CaCl2, at pH 8.0 and 20°C); Homo sapiens [Gombos 2008]
- 54.5 s-1 for N-benzyloxycarbonyl-Gly-Pro-Arg 4-nitroanilide (pH 7.1, 25°C); Gadus morhua [Stefansson 2010]
- 57.3 s-1 for benzyloxycarbonylglycyl-L-prolyl-L-arginine-4-methylcoumaryl-7-amide (mutant L71Y/Q72R, pH 8.0, 37°C); Streptomyces griseus [Uesugi 2011]
- 58.3 s-1 for benzyloxycarbonyl-Gly-Pro-Arg-4-methylcoumarin 7-amide (wild-type enzyme); Rattus norvegicus [Willett 1995]
- 59 s-1 for succinyl-Ala-Ala-Pro-Lys-p-nitroanilide (wild-type enzyme, pH 9); Rattus norvegicus [Chobert 1998]
- 59.15 s-1 for Nalpha-4-tosyl-L-arginine methyl ester (pH 8.5, 25°C); Mustelus mustelus [Bougatef 2010]
- 6.1 s-1 for N-benzoyl-L-arginine-p-nitroanilide (in 67 mM sodium phosphate buffer, pH 7.6, at 25°C); Bos taurus [Treetharnmathurot 2008]
- 6.17 s-1 for benzoyl-DL-Arg-4-nitroanilide (pH 7.6, 25°C); Cirrhinus mrigala [Khangembam 2015]
- 6.32 s-1 for Abz-WRFK-EDDnp (pH 8.0, 25°C); Colossoma macropomum [Marcuschi 2010]
- 6.74 s-1 for benzoyl-L-arginine-p-nitroanilide (isozyme ST-2, at 35°C); Oncorhynchus keta [Toyota 2007]
- 61.7 s-1 for Tos-L-Arg-OMe (isozyme ST-2, at 5°C); Oncorhynchus keta [Toyota 2007]
- 630 s-1 for o-aminobenzoyl-AGGKGAGQ-(2,4-dinitrophenyl-ethylene diamine) (at 30°C in 100 mM Tris-HCl buffer pH 8.5); Periplaneta americana [Lopes 2006]
- 630000 s-1 for 2-aminobenzoyl-AGHRGAGQ-(2,4-dinitrophenyl-ethylene diamine) (pH 8.5, 30°C); Periplaneta americana [Marana 2002]
- 64 s-1 for succinyl-Ala-Ala-Pro-Lys-p-nitroanilide (wild-type enzyme, pH 10); Rattus norvegicus [Chobert 1998]
- 64.5 s-1 for Tos-L-Arg-OMe (isozyme ST-1, at 15°C); Oncorhynchus keta [Toyota 2007]
- 66.7 s-1 for N-alpha-p-tosyl-L-arginine methyl ester (trypsin B, at pH 8.0 and 30°C); Thunnus albacares [Klomklao 2006b]
- 67.79 s-1 for benzyloxycarbonyl-L-phenylalaninyl-L-seryl-L-arginine-4-methylcoumaryl-7-amide (pH 8.0, 37°C, trypsin B); Lateolabrax japonicus [Cai 2011]
- 68.4 s-1 for Tos-L-Arg-OMe (isozyme ST-3, at 5°C); Oncorhynchus keta [Toyota 2007]
- 69.2 s-1 for Tos-L-Arg-OMe (at 15°C); Bos taurus [Toyota 2007]
- 69.3 s-1 for benzyloxycarbonyl-Gly-Pro-Arg-4-methylcoumarin 7-amide (mutant enzyme E151H); Rattus norvegicus [Willett 1995]
- 7.49 s-1 for Abz-REFK-EDDnp (pH 8.0, 25°C); Colossoma macropomum [Marcuschi 2010]
- 7.7 s-1 for benzoyl-L-arginine-p-nitroanilide (isozyme ST-1, at 35°C); Oncorhynchus keta [Toyota 2007]
- 70.5 s-1 for N-benzoyl-L-isoleucyl-L-glutamyl-glycyl-L-arginine-4-nitroanilide (isozyme trypsin-4, in 50 mM Tris, pH 8.0, 100 mM NaCl, 6 mM CaCl2); Homo sapiens [Koistinen 2009]
- 72 s-1 for benzyloxycarbonyl-Leu-Arg-Arg-7-amido-4-methylcoumarin (pH 8.0, 37°C); Channa argus [Zhou 2012]
- 72.08 s-1 for benzyloxycarbonyl-L-phenylalaninyl-L-seryl-L-arginine-4-methylcoumaryl-7-amide (pH 8.0, 37°C, trypsin A); Lateolabrax japonicus [Cai 2011]
- 73 s-1 for succinyl-Ala-Ala-Pro-Lys-7-amido-4-methylcoumarin (pH 8.0, 37°C, wild-type enzyme); Rattus norvegicus [Pal 2004]
- 74 s-1 for succinyl-Ala-Ala-Pro-Lys-p-nitroanilide (wild-type enzyme, pH 8); Rattus norvegicus [Chobert 1998]
- 76 s-1 for benzyloxycarbonyl-Gln-Arg-Arg-7-amido-4-methylcoumarin (pH 8.0, 37°C); Channa argus [Zhou 2012]
- 76 s-1 for tosyl-Arg methyl ester (alpha-trypsin); Bos taurus [Foucault 1974]
- 77.7 s-1 for factor Xa (mutant Y172S/Y217E/P222K/Y224K/P225Y, pH 8.0, 25°C); Streptomyces griseus [Page 2006]
- 8 s-1 for N-benzyloxycarbonyl-L-lysine benzyl ester (gamma-trypsin); Bos taurus [Foucault 1974]
- 8 s-1 for tosyl-Gly-Pro-Arg-7-amido-4-methylcoumarin (pH 7.6, mutant enzyme T190P); Streptomyces griseus [Page 2003]
- 8.07 s-1 for benzyloxycarbonyl-L-valyl-L-leucyl-L-lysine-4-methylcoumaryl-7-amide (pH 8.0, 37°C, trypsin B); Lateolabrax japonicus [Cai 2011]
- 8.32 s-1 for Abz-RHFK-EDDnp (pH 8.0, 25°C); Colossoma macropomum [Marcuschi 2010]
- 8.78 s-1 for tosyl-Gly-Pro-Lys-7-amido-4-methylcoumarin (pH 7.6, mutant enzyme T190P); Streptomyces griseus [Page 2003]
- 8.87 s-1 for Abz-FRFK-EDDnp (pH 8.0, 25°C); Colossoma macropomum [Marcuschi 2010]
- 80 s-1 for benzyloxycarbonyl-Leu-Lys-Arg-7-amido-4-methylcoumarin (pH 8.0, 37°C); Channa argus [Zhou 2012]
- 80 s-1 for Benzyloxycarbonyl-Lys methyl ester (alpha-trypsin); Bos taurus [Foucault 1974]
- 80 s-1 for N-alpha-p-tosyl-L-arginine methyl ester (trypsin A, at pH 8.0 and 30°C); Thunnus albacares [Klomklao 2006b]
- 82 s-1 for benzyloxycarbonyl-Lys p-nitrophenyl ester (alpha-trypsin); Bos taurus [Foucault 1974]
- 82.5 s-1 for tosyl-Gly-Pro-Arg-7-amido-4-methylcoumarin (pH 7.6, mutant enzyme T190A); Streptomyces griseus [Page 2003]
- 820 s-1 for o-aminobenzoyl-AGGRGAGQ-(2,4-dinitrophenyl-ethylene diamine) (at 30°C in 100 mM Tris-HCl buffer pH 8.5); Periplaneta americana [Lopes 2006]
- 83.6 s-1 for Z-Gly-Pro-Arg-p-nitroanilide (mutant enzyme R193A, in 20 mM Tricine,10 mM CaCl2, at pH 8.0 and 20°C); Homo sapiens [Gombos 2008]
- 84 s-1 for N-benzyloxycarbonyl-L-lysine benzyl ester (alpha-trypsin); Bos taurus [Foucault 1974]
- 86.4 s-1 for factor Xa (mutant Y217E/P222K/Y224K/P225Y, pH 8.0, 25°C); Streptomyces griseus [Page 2006]
- 88 s-1 for tosyl-Gly-Pro-Arg-4-nitroanilide (pH 8.3); Bos taurus [Leiros 2004]
- 88.2 s-1 for Z-Gly-Pro-Arg-p-nitroanilide (wild type enzyme, in 20 mM Tricine,10 mM CaCl2, at pH 8.0 and 20°C); Homo sapiens [Gombos 2008]
- 9.15 s-1 for Abz-RGFK-EDDnp (pH 8.0, 25°C); Colossoma macropomum [Marcuschi 2010]
- 9.25 s-1 for factor Xa (mutant G186K/G187Q/V188E/Y217E/P222K/Y224K/P225Y, pH 8.0, 25°C); Streptomyces griseus [Page 2006]
- 91 s-1 for succinyl-Ala-Ala-Pro-Arg-7-amido-4-methylcoumarin (pH 8.0, 37°C, wild-type enzyme); Rattus norvegicus [Pal 2004]
- 910000 s-1 for 2-aminobenzoyl-AGSRGAGQ-(2,4-dinitrophenyl-ethylene diamine) (pH 8.5, 30°C); Periplaneta americana [Marana 2002]
- 92 s-1 for benzyloxycarbonyl-Glu-Arg-Arg-7-amido-4-methylcoumarin (pH 8.0, 37°C); Channa argus [Zhou 2012]
- 93 s-1 for benzyloxycarbonylglycyl-L-prolyl-L-arginine-4-methylcoumaryl-7-amide (mutant Y71L, pH 8.0, 37°C); Streptomyces omiyaensis [Uesugi 2011]
- 94.3 s-1 for Tos-L-Arg-OMe (isozyme ST-1, at 25°C); Oncorhynchus keta [Toyota 2007]
- 94.3 s-1 for Tos-L-Arg-OMe (isozyme ST-1, at 35°C); Oncorhynchus keta [Toyota 2007]
- 95 s-1 for succinyl-Ala-Ala-Pro-Arg-p-nitroanilide (wild-type enzyme, pH 7); Rattus norvegicus [Chobert 1998]

kcat/KM:
- 0.0019 mM-1 s-1 for benzyloxycarbonylglycyl-L-prolyl-L-arginine-4-methylcoumaryl-7-amide (wild-type enzyme, pH 8.0, 37°C); Streptomyces griseus [Uesugi 2011]
- 0.0032 mM-1 s-1 for benzyloxycarbonylglycyl-L-prolyl-L-arginine-4-methylcoumaryl-7-amide (mutant L71Y, pH 8.0, 37°C); Streptomyces griseus [Uesugi 2011]
- 0.0048 mM-1 s-1 for benzyloxycarbonylglycyl-L-prolyl-L-arginine-4-methylcoumaryl-7-amide (mutant L71Y/Q72R, pH 8.0, 37°C); Streptomyces griseus [Uesugi 2011]
- 0.0054 mM-1 s-1 for benzyloxycarbonylglycyl-L-prolyl-L-arginine-4-methylcoumaryl-7-amide (mutant Y71L, pH 8.0, 37°C); Streptomyces omiyaensis [Uesugi 2011]
- 0.00945 mM-1 s-1 for benzyloxycarbonyl-L-valyl-L-prolyl-L-arginine-4-methylcoumaryl-7-amide (pH 8.0, 37°C, trypsin A); Lateolabrax japonicus [Cai 2011]
- 0.0106 mM-1 s-1 for benzyloxycarbonyl-L-valyl-L-leucyl-L-lysine-4-methylcoumaryl-7-amide (pH 8.0, 37°C, trypsin A); Lateolabrax japonicus [Cai 2011]
- 0.0141 mM-1 s-1 for benzyloxycarbonyl-L-leucyl-L-lysyl-L-arginine-4-methylcoumaryl-7-amide (pH 8.0, 37°C, trypsin A); Lateolabrax japonicus [Cai 2011]
- 0.0149 mM-1 s-1 for benzyloxycarbonyl-L-leucyl-L-lysyl-L-arginine-4-methylcoumaryl-7-amide (pH 8.0, 37°C, trypsin B); Lateolabrax japonicus [Cai 2011]
- 0.0152 mM-1 s-1 for benzyloxycarbonyl-L-valyl-L-leucyl-L-lysine-4-methylcoumaryl-7-amide (pH 8.0, 37°C, trypsin B); Lateolabrax japonicus [Cai 2011]
- 0.0163 mM-1 s-1 for benzyloxycarbonyl-L-leucyl-L-arginyl-L-arginine-4-methylcoumaryl-7-amide (pH 8.0, 37°C, trypsin A); Lateolabrax japonicus [Cai 2011]
- 0.0417 mM-1 s-1 for benzyloxycarbonyl-L-leucyl-L-arginyl-L-arginine-4-methylcoumaryl-7-amide (pH 8.0, 37°C, trypsin B); Lateolabrax japonicus [Cai 2011]
- 0.0419 mM-1 s-1 for benzyloxycarbonylglycyl-L-prolyl-L-arginine-4-methylcoumaryl-7-amide (wild-type enzyme, pH 8.0, 37°C); Streptomyces omiyaensis [Uesugi 2011]
- 0.0436 mM-1 s-1 for benzyloxycarbonyl-L-valyl-L-prolyl-L-arginine-4-methylcoumaryl-7-amide (pH 8.0, 37°C, trypsin B); Lateolabrax japonicus [Cai 2011]
- 0.0642 mM-1 s-1 for benzyloxycarbonyl-L-phenylalaninyl-L-seryl-L-arginine-4-methylcoumaryl-7-amide (pH 8.0, 37°C, trypsin A); Lateolabrax japonicus [Cai 2011]
- 0.0796 mM-1 s-1 for benzyloxycarbonyl-L-glutaminyl-L-arginyl-L-arginine-4-methylcoumaryl-7-amide (pH 8.0, 37°C, trypsin A); Lateolabrax japonicus [Cai 2011]
- 0.0926 mM-1 s-1 for benzyloxycarbonyl-L-phenylalaninyl-L-seryl-L-arginine-4-methylcoumaryl-7-amide (pH 8.0, 37°C, trypsin B); Lateolabrax japonicus [Cai 2011]
- 0.1084 mM-1 s-1 for benzyloxycarbonyl-L-glutaminyl-L-arginyl-L-arginine-4-methylcoumaryl-7-amide (pH 8.0, 37°C, trypsin B); Lateolabrax japonicus [Cai 2011]
- 1.27 mM-1 s-1 for Insulin (pH 8.0, 37°C); Bos taurus [Gardner 2013]
- 102 mM-1 s-1 for human M-proinsulin (pH 8.0, 37°C); Bos taurus [Gardner 2013]
- 1100 mM-1 s-1 for Nalpha-benzoyl-L-arginine ethyl ester (pH 8.0, 37°C); Bos taurus [Gardner 2013]
- 1130 mM-1 s-1 for MeOSuc-Ala-Ala-Ala-Arg 4-nitroanilide (pH 8.0, 25°C); Gadus morhua [Stefansson 2010]
- 12 mM-1 s-1 for N-benzoyl-DL-arginine 4-nitroanilide (pH 9.0, 25°C); Boops boops [Barkia 2009]
- 122200 mM-1 s-1 for benzyloxycarbonyl-Leu-Arg-Arg-7-amido-4-methylcoumarin (pH 8.0, 37°C); Channa argus [Zhou 2012]
- 130 mM-1 s-1 for M-diarginyl insulin (pH 8.0, 37°C); Bos taurus [Gardner 2013]
- 130 mM-1 s-1 for M-insulin (pH 8.0, 37°C); Bos taurus [Gardner 2013]
- 1383 mM-1 s-1 for MeOSuc-Ala-Arg 4-nitroanilide (pH 8.0, 25°C); Gadus morhua [Stefansson 2010]
- 1400 mM-1 s-1 for Nalpha-4-tosyl-L-arginine methyl ester (pH 8.5, 45°C); Albatrossia pectoralis [Klomklao 2009]
- 1420 mM-1 s-1 for Abz-QRFK-EDDnp (pH 8.0, 25°C); Colossoma macropomum [Marcuschi 2010]
- 143300 mM-1 s-1 for benzyloxycarbonyl-Glu-Arg-Arg-7-amido-4-methylcoumarin (pH 8.0, 37°C); Channa argus [Zhou 2012]
- 144700 mM-1 s-1 for benzyloxycarbonyl-Phe-Ser-Arg-7-amido-4-methylcoumarin (pH 8.0, 37°C); Channa argus [Zhou 2012]
- 153900 mM-1 s-1 for benzyloxycarbonyl-Gln-Arg-Arg-7-amido-4-methylcoumarin (pH 8.0, 37°C); Channa argus [Zhou 2012]
- 16220 mM-1 s-1 for Abz-VRFK-EDDnp (pH 8.0, 25°C); Colossoma macropomum [Marcuschi 2010]
- 16300 mM-1 s-1 for Abz-RSFK-EDDnp (pH 8.0, 25°C); Colossoma macropomum [Marcuschi 2010]
- 16460 mM-1 s-1 for Abz-RRFK-EDDnp (pH 8.0, 25°C); Colossoma macropomum [Marcuschi 2010]
- 16680 mM-1 s-1 for Abz-FRFK-EDDnp (pH 8.0, 25°C); Colossoma macropomum [Marcuschi 2010]
- 1800 mM-1 s-1 for Abz-RQFK-EDDnp (pH 8.0, 25°C); Colossoma macropomum [Marcuschi 2010]
- 1940 mM-1 s-1 for Abz-WRFK-EDDnp (pH 8.0, 25°C); Colossoma macropomum [Marcuschi 2010]
- 1960 mM-1 s-1 for Abz-GRFK-EDDnp (pH 8.0, 25°C); Colossoma macropomum [Marcuschi 2010]
- 250 mM-1 s-1 for Abz-RVFK-EDDnp (pH 8.0, 25°C); Colossoma macropomum [Marcuschi 2010]
- 2520 mM-1 s-1 for Abz-ERFK-EDDnp (pH 8.0, 25°C); Colossoma macropomum [Marcuschi 2010]
- 2585 mM-1 s-1 for MeOSuc-Ala-Ala-Arg 4-nitroanilide (pH 8.0, 25°C); Gadus morhua [Stefansson 2010]
- 26.8 mM-1 s-1 for N-benzoyl-DL-arginine 4-nitroanilide (pH 8.0, 25°C); Gadus morhua [Stefansson 2010]
- 290 mM-1 s-1 for Abz-RDFK-EDDnp (pH 8.0, 25°C); Colossoma macropomum [Marcuschi 2010]
- 3.2 mM-1 s-1 for GERGFFYTPKT (pH 8.0, 37°C); Bos taurus [Gardner 2013]
- 30 mM-1 s-1 for Abz-RPFK-EDDnp (pH 8.0, 25°C); Colossoma macropomum [Marcuschi 2010]
- 3110 mM-1 s-1 for Abz-HRFK-EDDnp (pH 8.0, 25°C); Colossoma macropomum [Marcuschi 2010]
- 3380 mM-1 s-1 for Abz-RNFK-EDDnp (pH 8.0, 25°C); Colossoma macropomum [Marcuschi 2010]
- 36.3 mM-1 s-1 for N-benzoyl-DL-arginine 4-nitroanilide (pH 8.0, 25°C); Sepia officinalis [Balti 2009]
- 3759 mM-1 s-1 for N-benzyloxycarbonyl-Gly-Pro-Arg 4-nitroanilide (pH 7.1, 25°C); Gadus morhua [Stefansson 2010]
- 40.6 mM-1 s-1 for Nalpha-benzoyl-DL-arginine 4-nitroanilide (pH 10.5, 25°C); Balistes capriscus [Jellouli 2009]
- 4120 mM-1 s-1 for Abz-NRFK-EDDnp (pH 8.0, 25°C); Colossoma macropomum [Marcuschi 2010]
- 4490 mM-1 s-1 for Abz-RHFK-EDDnp (pH 8.0, 25°C); Colossoma macropomum [Marcuschi 2010]
- 450 mM-1 s-1 for GERGFFYTPKTRR (pH 8.0, 37°C); Bos taurus [Gardner 2013]
- 4980 mM-1 s-1 for Abz-YRFK-EDDnp (pH 8.0, 25°C); Colossoma macropomum [Marcuschi 2010]
- 52600 mM-1 s-1 for Abz-LRFK-EDDnp (pH 8.0, 25°C); Colossoma macropomum [Marcuschi 2010]
- 538.2 mM-1 s-1 for N-benzyloxycarbonyl-Gly-Pro-Arg 4-nitroanilide (pH 6.0, 25°C); Gadus morhua [Stefansson 2010]
- 5433 mM-1 s-1 for N-benzyloxycarbonyl-Gly-Pro-Arg 4-nitroanilide (pH 9.0, 25°C); Gadus morhua [Stefansson 2010]

References:
[Willett 1995] Willett, W.S.; Gillmor, S.A.; Perona, J.J.; Flettrick, R.J.; Craik, C.S. Engineered metal regulation of trypsin specificity (1995), Biochemistry, 34, 2172-2180.
[Chobert 1998] Chobert, J.M.; Briant, L.; Leonil, J.; Molle, D.; Haertle, T. Engineering of trypsin and its impact on beta-casein processing (1998), Nahrung, 42, 135-138.
[Foucault 1974] Foucault, G.; Seydoux, F.; Yon, J. Comparative kinetic properties of alpha, beta and psi form of trypsin (1974), Eur. J. Biochem., 47, 295-302.
[Pal 2004] Pal, G.; Patthy, A.; Antal, J.; Graf, L. Mutant rat trypsin selectively cleaves tyrosyl peptide bonds (2004), Anal. Biochem., 326, 190-199.
[Lesner 2001] Lesner, A.; Kupryszewski, G.; Rolka, K. Chromogenic substrates of bovine beta-trypsin: the influence of an amino acid residue in P1 position on their interaction with the enzyme (2001), Biochem. Biophys. Res. Commun., 285, 1350-1353.
[Marana 2002] Marana, S.R.; Lopes, A.R.; Juliano, L.; Juliano, M.A.; Ferreira, C.; Terra, W.R. Subsites of trypsin active site favor catalysis or substrate binding (2002), Biochem. Biophys. Res. Commun., 290, 494-497.
[Page 2003] Page, M.J.; Wong, S.L.; Hewitt, J.; Strynadka, N.C.; MacGillivray, R.T. Engineering the primary substrate specificity of Streptomyces griseus trypsin (2003), Biochemistry, 42, 9060-9066.
[Erba 2000] Erba, F.; Fiorucci, L.; Sommerhoff, C.P.; Coletta, M.; Ascoli, F. Kinetic and thermodynamic analysis of leech-derived tryptase inhibitor interaction with bovine tryptase and bovine trypsin (2000), Biol. Chem., 381, 1117-1122.
[Ahsan 2001] Ahsan, M.N.; Watabe, S. Kinetic and structural properties of two isoforms of trypsin isolated from the viscera of Japanese anchovy, Engraulis japonicus (2001), J. Protein Chem., 20, 49-58.
[Leiros 2004] Leiros, H.K.S.; Brandsdal, B.O.; Andersen, O.A.; Os, V.; Leiros, I.; Helland, R.; Otlewski, J.; Willassen, N.P.; Smalas, A.O. Trypsin specificity as elucidated by LIE calculations, X-ray structures, and association constant measurements (2004), Protein Sci., 13, 1056-1070.
[Zablotna 2004] Zablotna, E.; Dysasz, H.; Lesner, A.; Jaskiewicz, A.; Kazmierczak, K.; Miecznikowska, H.; Rolka, K. A simple method for selection of trypsin chromogenic substrates using combinatorial chemistry approach (2004), Biochem. Biophys. Res. Commun., 319, 185-188.
[Page 2006] Page, M.J.; Bleackley, M.R.; Wong, S.; MacGillivray, R.T.; Di Cera, E. Conversion of trypsin into a Na(+)-activated enzyme (2006), Biochemistry, 45, 2987-2993.
[Castillo-Yanez 2005] Castillo-Yanez, F.J.; Pacheco-Aguilar, R.; Garcia-Carreno, F.L.; Navarrete-Del Toro, M.d. Isolation and characterization of trypsin from pyloric caeca of Monterey sardine Sardinops sagax caerulea (2005), Comp. Biochem. Physiol. B, 140B, 91-98.
[Klomklao 2006a] Klomklao, S.; Benjakul, S.; Visessanguan, W.; Kishimura, H.; Simpson, B.K. Purification and characterization of trypsin from the spleen of Tongol tuna (Thunnus tonggol) (2006), J. Agric. Food Chem., 54, 5617-5622.
[Stosova 2008] Stosova, T.; Sebela, M.; Rehulka, P.; Sedo, O.; Havlis, J.; Zdrahal, Z. Evaluation of the possible proteomic application of trypsin from Streptomyces griseus (2008), Anal. Biochem., 376, 94-102.
[Gombos 2008] Gombos, L.; Kardos, J.; Patthy, A.; Medveczky, P.; Szilagyi, L.; Malnasi-Csizmadia, A.; Graf, L. Probing conformational plasticity of the activation domain of trypsin: the role of glycine hinges (2008), Biochemistry, 47, 1675-1684.
[Toyota 2007] Toyota, E.; Iyaguchi, D.; Sekizaki, H.; Itoh, K.; Tanizawa, K. Kinetic properties of three isoforms of trypsin isolated from the pyloric caeca of chum salmon (Oncorhynchus keta) (2007), Biol. Pharm. Bull., 30, 1648-1652.
[Klomklao 2006b] Klomklao, S.; Benjakul, S.; Visessanguan, W.; Kishimura, H.; Simpson, B.K.; Saeki, H. Trypsins from yellowfin tuna (Thunnus albacores) spleen: purification and characterization (2006), Comp. Biochem. Physiol. B Biochem. Mol. Biol., 144, 47-56.
[Asgeirsson 2006] Asgeirsson, B.; Cekan, P. Microscopic rate-constants for substrate binding and acylation in cold-adaptation of trypsin I from Atlantic cod (2006), FEBS Lett., 580, 4639-4644.
[Lopes 2006] Lopes, A.R.; Juliano, M.A.; Marana, S.R.; Juliano, L.; Terra, W.R. Substrate specificity of insect trypsins and the role of their subsites in catalysis (2006), Insect Biochem. Mol. Biol., 36, 130-140.
[Treetharnmathurot 2008] Treetharnmathurot, B.; Ovartlarnporn, C.; Wungsintaweekul, J.; Duncan, R.; Wiwattanapatapee, R. Effect of PEG molecular weight and linking chemistry on the biological activity and thermal stability of PEGylated trypsin (2008), Int. J. Pharm., 357, 252-259.
[Toth 2007] Toth, J.; Simon, Z.; Medveczky, P.; Gombos, L.; Jelinek, B.; Szilagyi, L.; Graf, L.; Malnasi-Csizmadia, A. Site directed mutagenesis at position 193 of human trypsin 4 alters the rate of conformational change during activation: role of local internal viscosity in protein dynamics (2007), Proteins, 67, 1119-1127.
[Kiser 2009] Kiser, J.Z.; Post, M.; Wang, B.; Miyagi, M. Streptomyces erythraeus trypsin for proteomics applications (2009), J. Proteome Res., 8, 1810-1817.
[Koistinen 2009] Koistinen, H.; Koistinen, R.; Zhang, W.M.; Valmu, L.; Stenman, U.H. Nexin-1 inhibits the activity of human brain trypsin (2009), Neuroscience, 160, 97-102.
[Marcuschi 2010] Marcuschi, M.; Esposito, T.S.; Machado, M.F.; Hirata, I.Y.; Machado, M.F.; Silva, M.V.; Carvalho, L.B.; Oliveira, V.; Bezerra, R.S. Purification, characterization and substrate specificity of a trypsin from the Amazonian fish tambaqui (Colossoma macropomum) (2010), Biochem. Biophys. Res. Commun., 396, 667-673.
[Stefansson 2010] Stefansson, B.; Helgadottir, L.; Olafsdottir, S.; Gudmundsdottir, A.; Bjarnason, J.B. Characterization of cold-adapted Atlantic cod (Gadus morhua) trypsin I--kinetic parameters, autolysis and thermal stability (2010), Comp. Biochem. Physiol. B, 155, 186-194.
[Barkia 2009] Barkia, A.; Bougatef, A.; Nasri, R.; Fetoui, E.; Balti, R.; Nasri, M. Trypsin from the viscera of Bogue (Boops boops): isolation and characterisation (2009), Fish Physiol. Biochem., 36, 893-902.
[Balti 2009] Balti, R.; Barkia, A.; Bougatef, A.; Ktari, N.; Nasri, M. A heat-stable trypsin from the hepatopancreas of the cuttlefish (Sepia officinalis): Purification and characterisation (2009), Food Chem., 113, 146-154.
[Jellouli 2009] Jellouli, K.; Bougatef, A.; Daassi, D.; Balti, R.; Barkia, A.; Nasri, M. New alkaline trypsin from the intestine of Grey triggerfish (Balistes capriscus) with high activity at low temperature: purification and characterisation (2009), Food Chem., 116, 644-650.
[Khantaphant 2010] Khantaphant, S.; Benjakul, S. Purification and characterization of trypsin from the pyloric caeca of brownstripe red snapper (Lutjanus vitta) (2010), Food Chem., 120, 658-664.
[Klomklao 2009] Klomklao, S.; Kishimura, H.; Benjakul, S. Trypsin from the pyloric ceca of pectoral rattail (Coryphaenoides pectoralis): purification and characterization (2009), J. Agric. Food Chem., 57, 7097-7103.
[Bougatef 2010] Bougatef, A.; Balti, R.; Nasri, R.; Jellouli, K.; Souissi, N.; Nasri, M. Biochemical properties of anionic trypsin acting at high concentration of NaCl purified from the intestine of a carnivorous fish: smooth hound (Mustelus mustelus) (2010), J. Agric. Food Chem., 58, 5763-5769.
[Uesugi 2011] Uesugi, Y.; Usuki, H.; Arima, J.; Iwabuchi, M.; Hatanaka, T. Molecular dissection of Streptomyces trypsin on substrate recognition (2011), Biochim. Biophys. Acta, 1814, 1295-1304.
[Cai 2011] Cai, Q.F.; Jiang, Y.K.; Zhou, L.G.; Sun, L.C.; Liu, G.M.; Osatomi, K.; Cao, M.J. Biochemical characterization of trypsins from the hepatopancreas of Japanese sea bass (Lateolabrax japonicus) (2011), Comp. Biochem. Physiol. B, 159, 183-189.
[Ben Khaled 2011] Ben Khaled, H.; Jellouli, K.; Souissi, N.; Ghorbel, S.; Barkia, A.; Nasri, M. Purification and characterization of three trypsin isoforms from viscera of sardinelle (Sardinella aurita) (2011), Fish Physiol. Biochem., 37, 123-133.
[Gardner 2013] Gardner, Q.A.; Younas, H.; Akhtar, M. Studies on the regioselectivity and kinetics of the action of trypsin on proinsulin and its derivatives using mass spectrometry (2013), Biochim. Biophys. Acta, 1834, 182-190.
[Zhou 2012] Zhou, L.; Ruan, M.; Cai, Q.; Liu, G.; Sun, L.; Su, W.; Cao, M. Purification, characterization and cDNA cloning of a trypsin from the hepatopancreas of snakehead (Channa argus) (2012), Comp. Biochem. Physiol. B, 161, 247-254.
[Unajak 2012] Unajak, S.; Meesawat, P.; Paemanee, A.; Areechon, N.; Engkagul, A.; Kovitvadhi, U.; Kovitvadhi, S.; Rungruangsak-Torrissen, K.; Choowongkomon, K. Characterisation of thermostable trypsin and determination of trypsin isozymes from intestine of Nile tilapia (Oreochromis niloticus L.) (2012), Food Chem., 134, 1533-1541.
[Khangembam 2015] Khangembam, B.K.; Chakrabarti, R. Trypsin from the digestive system of carp Cirrhinus mrigala: purification, characterization and its potential application (2015), Food Chem., 175, 386-394.